Pathway figure: The pathway to xenobiotic-induced autoimmunity
Paper: Environmental Xenobiotic Exposure and Autoimmunity. K. Michael Pollard, et al. Curr Opin Toxicol. 2018 Aug;10:15-22. PMC5831116, F1

Caption: The pathway to xenobiotic-induced autoimmunity. We propose that xenobiotic tissue damage can lead to the availability of nucleic acids and other damage associated molecular patterns (DAMPs) or pathogen-associated molecular patterns (PAMPs), the release of self- and modified self-antigens, the presentation of self-antigens to non-tolerant lymphocytes, and the induction of inflammation. Such effects lead to the engagement of TLRs and other innate sensors, the production of inflammatory cytokines, the contraction of T regulatory cell populations, the expansion of autoreactive B and T effector-cell populations, and the production of autoantibodies. These events can occur at the site of exposure such as the lungs where they occur in ELS or in SLO. In either case the expansion of autoreactive cells and their migration to target tissues such as the kidney in SLE results in autoimmune disease. SLO, secondary lymphoid organ; ELS, ectopic lymphoid structures; IFN, interferons; TNF, tumor necrosis factor; IL, interleukin; Teff, effector T cell; TR, T regulatory cell; aT, autoreactive T cell; aB, autoreactive B cell; DC, dendritic cell.
